Kinetic measurements of one enzymatic reaction
Homo sapiens: non-specific serine/threonine protein kinase (EC 2.7.11.1), CASK (O14936). Source: CASK Functions as a Mg2+-independent neurexin kinase (PMID 18423203).
  - forward direction; recombinant; pH 7.2, 25 °C; Vmax 0.002657 mol s^-1 mol^-1, Km(ATP) 0.000749 M, concentration(ATP) 0 to 0.002 M

Reaction: ATP + Neurexin-1 <-> ADP + phosporylated Neurexin-1 (SABIO-RK)